MNXR132635: glucuronokinase

Reaction: 1-phospho-alpha-D-glucuronate + 2 H(+) + ADP = alpha-D-glucuronic acid + ATP
Mass and charge balanced.
Compounds:
- 1-phospho-alpha-D-glucuronate (MNXM1103867; chebi:57897), C6H8O10P, charge -3, SMILES O=C([O-])[C@H]1O[C@H](OP(=O)([O-])[O-])[C@H](O)[C@@H](O)[C@@H]1O
- H(+) (MNXM1; mnx:PROTON), H, charge 1, SMILES [H+]
- ADP (MNXM40333; chebi:456216), C10H12N5O10P2, charge -3, SMILES NC1=NC=NC2=C1N=CN2[C@@H]1O[C@H](COP(=O)([O-])OP(=O)([O-])[O-])[C@@H](O)[C@H]1O
- alpha-D-glucuronic acid (MNXM15881; chebi:42717), C6H10O7, charge 0, SMILES O=C(O)[C@H]1O[C@H](O)[C@H](O)[C@@H](O)[C@@H]1O
- ATP (MNXM3; chebi:30616), C10H12N5O13P3, charge -4, SMILES NC1=NC=NC2=C1N=CN2[C@@H]1O[C@H](COP(=O)([O-])OP(=O)([O-])OP(=O)([O-])[O-])[C@@H](O)[C@H]1O
EC numbers: 2.7.1.43 (glucuronokinase)

The same reaction in each source database:
- SABIO-RK 1651: ATP + D-Glucuronate = ADP + D-Glucuronate 1-phosphate
